iJN678: Purine metabolism
Organism: Synechocystis sp. PCC 6803
38 reactions and 35 genes.

1. Adenylate cyclase (ADNCYC), EC 4.6.1.1
   ATP → CAMP + Diphosphate  (cytosol)
   Genes: sll1161

2. ADPribose diphosphatase (ADPRDP), EC 3.6.1.13
   ADPribose + H2O → AMP + 2 H+ + Alpha-D-Ribose 5-phosphate  (cytosol)
   Genes: sll1054 or slr1134

3. AMP nucleosidase (AMPN), EC 3.2.2.4
   AMP + H2O → Adenine + Alpha-D-Ribose 5-phosphate  (cytosol)

4. Adenine phosphoribosyltransferase (ADPT), EC 2.4.2.8, 2.4.2.7
   Adenine + 5-Phospho-alpha-D-ribose 1-diphosphate → AMP + Diphosphate  (cytosol)
   Genes: apt

5. Deoxyadenylate kinase (DADK), EC 2.7.4.11, 2.7.4.13, 2.7.4.3
   ATP + DAMP ⇌ ADP + DADP  (cytosol)
   Genes: adk

6. Nucleoside-diphosphate kinase (ATP:dADP) (NDPK8), EC 2.7.4.6
   ATP + DADP ⇌ ADP + DATP  (cytosol)
   Genes: ndkR

7. Adenylate kinase (ADK1), EC 2.7.4.3
   AMP + ATP ⇌ 2 ADP  (cytosol)
   Genes: adk

8. Adenylosuccinate synthase (ADSS), EC 6.3.4.4
   L-Aspartate + GTP + IMP → N6-(1,2-Dicarboxyethyl)-AMP + GDP + 2 H+ + Phosphate  (cytosol)
   Genes: purA

9. Adenylsuccinate lyase (ADSL1r), EC 4.3.2.2
   N6-(1,2-Dicarboxyethyl)-AMP ⇌ AMP + Fumarate  (cytosol)
   Genes: purB

10. Adenylosuccinate lyase (ADSL2r), EC 4.3.2.2
   (S)-2-[5-Amino-1-(5-phospho-D-ribosyl)imidazole-4-carboxamido]succinate ⇌ 5-Amino-1-(5-Phospho-D-ribosyl)imidazole-4-carboxamide + Fumarate  (cytosol)
   Genes: purB

11. Adenine phosphoribosyltransferase (ADPT2), EC 2.4.2.7
   5-Amino-1-(5-Phospho-D-ribosyl)imidazole-4-carboxamide + Diphosphate ⇌ C04051 + 5-Phospho-alpha-D-ribose 1-diphosphate  (cytosol)
   Genes: apt

12. Glutamine phosphoribosyldiphosphate amidotransferase (GLUPRT), EC 2.4.2.14
   L-Glutamine + H2O + 5-Phospho-alpha-D-ribose 1-diphosphate → L-Glutamate + Diphosphate + 5-Phospho-beta-D-ribosylamine  (cytosol)
   Genes: purF

13. Phosphoribosylglycinamide synthase (PRAGSr), EC 6.3.4.13
   ATP + Glycine + 5-Phospho-beta-D-ribosylamine → ADP + N1-(5-Phospho-D-ribosyl)glycinamide + H+ + Phosphate  (cytosol)
   Genes: purD

14. Phosphoribosylglycinamide formyltransferase (GARFT), EC 2.1.2.2
   10-Formyltetrahydrofolate + N1-(5-Phospho-D-ribosyl)glycinamide ⇌ N2-Formyl-N1-(5-phospho-D-ribosyl)glycinamide + H+ + 5,6,7,8-Tetrahydrofolate  (cytosol)
   Genes: purN or purT

15. Phosphoribosylformylglycinamidine synthase (PRFGS), EC 6.3.5.3
   ATP + N2-Formyl-N1-(5-phospho-D-ribosyl)glycinamide + L-Glutamine + H2O → ADP + 2-(Formamido)-N1-(5-phospho-D-ribosyl)acetamidine + L-Glutamate + H+ + Phosphate  (cytosol)
   Genes: purL or purL

16. Phosphoribosylaminoimidazole synthase (PRAIS), EC 6.3.3.1
   ATP + 2-(Formamido)-N1-(5-phospho-D-ribosyl)acetamidine → ADP + 5-amino-1-(5-phospho-D-ribosyl)imidazole + 2 H+ + Phosphate  (cytosol)
   Genes: purM

17. Phosphoribosylaminoimidazole carboxylase (AIRCr), EC 4.1.1.21
   5-amino-1-(5-phospho-D-ribosyl)imidazole + CO2 ⇌ 5-amino-1-(5-phospho-D-ribosyl)imidazole-4-carboxylate + H+  (cytosol)
   Genes: purE and purK

18. Phosphoribosylaminoimidazolesuccinocarboxamide synthase (PRASCSi), EC 6.3.2.6
   5-amino-1-(5-phospho-D-ribosyl)imidazole-4-carboxylate + L-Aspartate + ATP ⇌ (S)-2-[5-Amino-1-(5-phospho-D-ribosyl)imidazole-4-carboxamido]succinate + ADP + H+ + Phosphate  (cytosol)
   Genes: purC

19. Phosphoribosylaminoimidazolecarboxamide formyltransferase (AICART), EC 2.1.2.3
   10-Formyltetrahydrofolate + 5-Amino-1-(5-Phospho-D-ribosyl)imidazole-4-carboxamide ⇌ 5-Formamido-1-(5-phospho-D-ribosyl)imidazole-4-carboxamide + 5,6,7,8-Tetrahydrofolate  (cytosol)
   Genes: purH

20. IMP cyclohydrolase (IMPC), EC 2.1.2.3, 3.5.4.10
   H2O + IMP ⇌ 5-Formamido-1-(5-phospho-D-ribosyl)imidazole-4-carboxamide  (cytosol)
   Genes: purH

21. Guanylate cyclase (GUACYC), EC 4.6.1.2, 4.6.1.1
   GTP → 3',5'-Cyclic GMP + Diphosphate  (cytosol)
   Genes: cyaA or cyaA

22. IMP dehydrogenase (IMPD), EC 1.1.1.205
   H2O + IMP + NAD+ → H+ + NADH + Xanthosine 5'-phosphate  (cytosol)
   Genes: guaB

23. GMP synthase (GMPS2), EC 6.3.5.2
   ATP + L-Glutamine + H2O + Xanthosine 5'-phosphate → AMP + L-Glutamate + GMP + 2 H+ + Diphosphate  (cytosol)
   Genes: guaA

24. Guanylate kinase (GMP:ATP) (GK1), EC 2.7.4.8
   ATP + GMP ⇌ ADP + GDP  (cytosol)
   Genes: gmk

25. Nucleoside-diphosphate kinase (ATP:GDP) (NDPK1), EC 2.7.4.6
   ATP + GDP ⇌ ADP + GTP  (cytosol)
   Genes: ndkR

26. Nucleoside-diphosphate kinase (ATP dIDP) (NDPK10), EC 2.7.4.6
   ATP + DIDP; 2'-deoxyinosine-5'-diphosphate(3-) ⇌ ADP + DITP(4-)  (cytosol)
   Genes: ndkR

27. Nucleoside diphosphate kinase  ATPIDP (NDPK9), EC 2.7.4.6
   ATP + IDP ⇌ ADP + ITP  (cytosol)
   Genes: ndkR

28. Ribonucleoside-diphosphate reductase (GDP) (RNDR2), EC 1.17.4.1
   GDP + Reduced thioredoxin → DGDP + H2O + Oxidized thioredoxin  (cytosol)
   Genes: nrdA and slr0591

29. Nucleoside-diphosphate kinase (ATP:dGDP) (NDPK5), EC 2.7.4.6
   ATP + DGDP ⇌ ADP + DGTP  (cytosol)
   Genes: ndkR

30. Nucleoside triphosphate tripolyhydrolase (NTPTP1), EC 3.1.5.1
   DGTP + H2O → Deoxyguanosine + Inorganic triphosphate  (cytosol)
   Genes: dgt

31. Ribonucleoside-diphosphate reductase (ADP) (RNDR1), EC 1.17.4.1
   ADP + Reduced thioredoxin → DADP + H2O + Oxidized thioredoxin  (cytosol)
   Genes: nrdA and slr0591

32. Urease (UREA), EC 3.5.1.5
   H2O + 2 H+ + Urea → CO2 + 2 Ammonium  (cytosol)
   Genes: ureA and ureB and ureC and ureD and ureE and ureF and ureG

33. Nucleoside triphosphate pyrophosphorylase (ctp) (NTPP4), EC 3.6.1.8, 3.6.1.9, 3.6.1.65
   CTP + H2O → CMP + H+ + Diphosphate  (cytosol)
   Genes: sll1005

34. 5'-nucleotidase (CMP) (NTD4), EC 3.1.3.5, 3.1.3.91
   CMP + H2O → Cytidine + Phosphate  (cytosol)
   Genes: sll1108 or sll1459

35. Cytidine hydrolase (CYTDH), EC 3.2.2.3, 3.2.2.8
   Cytidine + H2O → Cytosine + D-Ribose  (cytosol)

36. Nucleoside triphosphate pyrophosphorylase (gtp) (NTPP2), EC 3.6.1.8, 3.6.1.-, 3.6.1.9
   GTP + H2O → GMP + H+ + Diphosphate  (cytosol)
   Genes: sll1005

37. Nucleoside triphosphate pyrophosphorylase (utp) (NTPP8), EC 3.6.1.8, 3.6.1.9
   H2O + UTP → H+ + Diphosphate + UMP  (cytosol)
   Genes: sll1005

38. 5'-nucleotidase (AMP) (NTD7), EC 3.1.3.5
   AMP + H2O → Adenosine + Phosphate  (cytosol)
   Genes: sll1108 or sll1459